MNXR161202: Phospholipid: diacylglycerol acyltransferase (16:1(9Z)/20:4(5Z,8Z,11Z,14Z)/16:1(9Z))

Reaction: 1,2-Diacyl-sn-glycerol(16:1(9Z)/20:4(5Z,8Z,11Z,14Z)) + Phosphatidylcholine(22:6(4Z,7Z,10Z,13Z,16Z,19Z)/16:1(9Z)) = 1-22:6(4Z,7Z,10Z,13Z,16Z,19Z)-2-lysophosphatidylcholine + Triacylglycerol (16:1(9Z)/20:4(5Z,8Z,11Z,14Z)/16:1(9Z))
Not balanced or not checked.
Compounds:
- 1,2-Diacyl-sn-glycerol(16:1(9Z)/20:4(5Z,8Z,11Z,14Z)) (MNXM1091528; biggM:12dgr1619Z204n6)
- Phosphatidylcholine(22:6(4Z,7Z,10Z,13Z,16Z,19Z)/16:1(9Z)) (MNXM1093811; biggM:pc226n31619Z)
- 1-22:6(4Z,7Z,10Z,13Z,16Z,19Z)-2-lysophosphatidylcholine (MNXM1091655; biggM:1agpc226)
- Triacylglycerol (16:1(9Z)/20:4(5Z,8Z,11Z,14Z)/16:1(9Z)) (MNXM1094200; biggM:tag1619Z204n61619Z)

The same reaction in each source database:
- BiGG PLDAGAT_HDE_ARA_HDE_PC_7_c (Phospholipid: diacylglycerol acyltransferase (16:1(9Z)/20:4(5Z,8Z,11Z,14Z)/16:1(9Z))): 1-22:6(4Z,7Z,10Z,13Z,16Z,19Z)-2-lysophosphatidylcholine + Triacylglycerol (16:1(9Z)/20:4(5Z,8Z,11Z,14Z)/16:1(9Z)) = Phosphatidylcholine(22:6(4Z,7Z,10Z,13Z,16Z,19Z)/16:1(9Z)) + 1,2-Diacyl-sn-glycerol(16:1(9Z)/20:4(5Z,8Z,11Z,14Z))
